Transcription factor: EcR (Ecdysone receptor)
Organism: Drosophila melanogaster
Source: DroID transcription factor to gene interactions

Targets from modENCODE-24-JAN-11 (327):
Acbp1, Ack-like, AGO1, Akt, Ald1, Alg10, Alh, alpha-Spec, alt, anchor, Arfip, ari-2, Arl8, Arp2, Atat, ATPsynC, ATPsyngamma, Atu, aus, Axn, BNIP3, br, brat, bw, CAP,
cbt, Ccn, Cdc37, Cdk4, CG10026, CG10038, CG10237, CG10444, CG11029, CG1103, CG11275, CG11279, CG11600, CG11670, CG11686, CG11788, CG11899, CG11961, CG12470, CG1275, CG12848, CG12974, CG13081, CG13362, CG13601,
CG13917, CG14073, CG15014, CG15023, CG16953, CG17633, CG17681, CG17721, CG17896, CG18662, CG18735, CG1943, CG2663, CG2889, CG30050, CG30280, CG30378, CG3078, CG31121, CG31224, CG3165, CG31776, CG31807, CG32100, CG32369,
CG32695, CG32795, CG32855, CG33155, CG33203, CG33552, CG3544, CG3638, CG3894, CG3902, CG3987, CG4041, CG43867, CG43980, CG4586, CG4757, CG4822, CG4911, CG5339, CG5412, CG5556, CG5639, CG5810, CG5815, CG5854,
CG5888, CG5953, CG6287, CG6465, CG6785, CG6984, CG7289, CG7611, CG7656, CG8031, CG8369, CG9003, CG9416, CG9641, CG9667, Chro, Cht10, ck, Cln7, Coa7, Cog2, Cpr47Ed, Cpr62Ba, Csk, CstF64,
CtBP, cyp33, DCP2, Def, del, dgt2, Diap1, dlt, Doa, Dph1, Drice, dsx, DUBAI, E23, Eaf, EcR, Eip75B, EloB, Elp5, EMC10, esn, Etl1, Fatp3, FBgn0014002, FBgn0033075,
FBgn0038220, FBgn0262720, fest, fipi, Fkbp14, fok, for, fray, fs(2)ltoPP43, Fur1, Gart, gb, geko, GILT1, Glut1, Golgin97, Gpat4, gpp, grp, Grp170, grsm, HemK2, Hgsnat, Hml, Hnf4,
Hr3, Hr39, Hr4, Hrb27C, Hrb87F, Hrs, Hsc70-4, Hsp26, Hsp27, hth, Ice2, Idgf6, IP3K1, Ir7a, Irp-1A, jing, kay, Kaz1-ORFA, Kaz1-ORFB, Kdsr, kis, Kr-h1, l(3)neo38, Lapsyn, lectin-28C,
lig, lncRNA:CR9162, loco, LPCAT, Lsd-2, lva, mdy, MESR6, Mgat2, Mhcl, Miro, Mpv17, mRpL53, mRpL9, Mst87F, Mtp, mura, muskelin, nAChRbeta3, Nadk2, NAT1, nebu, NijA, nocte, not,
Nthl1, nudE, nvy, Oatp30B, obst-H, Odj, Orc6, Orct, Oscillin, P5CS, PAPLA1, Past1, PCB, Pdh, Pdk, Pdk1, Pfas, PH4alphaMP, Phae1, Pif1, Pli, pod1, PolQ, porin, ppk21,
PpV, PQBP1, Prim1, Prosbeta1, Prosbeta5R2, Ptpmeg2, Pvf2, pzg, Rab11, Rab21, Rab32, Rab6, raw, rdx, rept, Rga, Rnb, RnpS1, RnrL, RpL26, rpr, RpS28a, Rrp42, Rx, scny,
SdhAL, SdhC, Sf3b6, Skp2, Smg5, Snapin, SNF4Agamma, snk, Sos, spas, Spc25, spi, Sply, Spn100A, sqh, Sqor, squ, Srp14, Srp54, Ssl1, Stam, stet, Stip1, sunn, SWIP,
Taf11, Takl2, Tango2, Tctp, TFAM, thetaTry, Tmem18, tnc, Tnpo, Tnpo-SR, tomboy20, Trax, tsl, Tsp42Ed, Tsp42Ee, U2af38, und, veli, Vps60, vri, Vrp1, vsg, wbl, whd, yata,
yki, zuc
